EGF induced A20 expression via the MEK1/MSK1/p-p65 (Ser276) signaling pathway
Epidermal growth factor upregulates the expression of A20 in hepatic cells via the MEK1/MSK1/p-p65 (Ser276) signaling pathway. Haiyang Chen, et al. Am J Transl Res. 2021;13(2):708-718. PMC7868826, Figure 4

EGF induced A20 expression via the MEK1/MSK1/p-p65 (Ser276) signaling pathway. A. EGF activated the MEK1/ERK signaling pathway, resulting in the activation of MSK1 and the subsequent phosphorylation of p65 at Ser276, increased p65 activity, and increased expression of A20. The inhibition of MEK1 by PD98059 resulted in reduced MSK1 phosphorylation, whereas the inhibition of MSK1 by H89 repressed the phosphorylation of p65 and the induction of A20. B. Western blot of A20 protein in QSG7701 cells pretreated with the MSK1 inhibitor H89 to inhibit the phosphorylation of p65 at Ser276 and then treated with EGF (50 ng/ml) for the indicated time. Key: EGF, epidermal growth factor; A20, tumor necrosis factor α-induced protein 3; MEK1; mitogen-activated protein kinase kinase; MSK1, ribosomal protein S6 kinase A5; p, phosphorylated. All data are expressed as the mean ± SEM. *P < 0.05, **P < 0.01, ***P < 0.001.

Possible Homo sapiens genes, matched automatically to the figure's text: TNF, EGF, GAPDH
